Compound: CBS 113A
KEGG compound C14081

Properties
Formula: C10H10N2OS. HCl
Exact mass: 242.0281
Mol weight: 242.7251

Cross-references
CAS: 110952-54-0
PubChem: 7846936
ChEBI: 34598
NIKKAJI: J407.233B
